iEcDH1_1363: Nitrogen metabolism
Organism: Escherichia coli DH1
15 reactions and 19 genes.
The model file names no subsystems; reactions are grouped by the subsystem or pathway that their identifiers have in BiGG, VMH, KEGG or MetaCyc, so a group may be only a fragment of its pathway.

1. 4-(2-Aminoethyl)-1,2-benzenediol:oxygen oxidoreductase(deaminating)(flavin-containing) (42A12BOOXpp), EC 1.4.3.4, 1.4.9.2, 1.4.3.21, 1.4.99.4
   Dopamine + H2O + O2 -> 3,4-Dihydroxyphenylacetaldehyde + Hydrogen peroxide + Ammonium  (periplasm)
   Genes: EcDH1_2259

2. Allantoinase (ALLTN), EC 3.5.2.5
   Allantoin + H2O -> Allantoate + H+  (cytosol)
   Genes: EcDH1_3101

3. Cyanate aminohydrolase (CYNTAH), EC 4.2.1.104
   Cyanate + 3 H+ + Bicarbonate -> 2 CO2 + Ammonium  (cytosol)
   Genes: EcDH1_3266

4. Carbamate kinase (CBMKr), EC 2.7.2.2
   ATP + CO2 + Ammonium <-> ADP + Carbamoyl phosphate + 2 H+  (cytosol)
   Genes: EcDH1_3092 or EcDH1_3283 or EcDH1_0818

5. NADH:flavorubredoxin oxidoreductase (NHFRBO), EC 1.7.1.14
   H+ + NADH + 2 Nitric oxide -> H2O + Nitrous oxide + NAD+  (cytosol)
   Genes: EcDH1_0979 and EcDH1_0978

6. Nitrate reductase (Ubiquinol-8) (NO3R1bpp)
   Nitrate [periplasm] + Ubiquinol-8 [cytosol] -> H2O [periplasm] + Nitrite [periplasm] + Ubiquinone-8 [cytosol]
   Genes: (EcDH1_1456 and EcDH1_1453) and EcDH1_1457 and EcDH1_1454 and EcDH1_1455

7. Nitrite Reductase (Ubiquinole-8, periplasm) (NTRIR3pp)
   2 H+ [periplasm] + Nitrite [periplasm] + 3 Ubiquinol-8 [cytosol] -> 2 H2O [periplasm] + Ammonium [periplasm] + 3 Ubiquinone-8 [cytosol]
   Genes: EcDH1_3922 and EcDH1_3921 and EcDH1_3920 and EcDH1_3919

8. Nitrite Reductase (Menaquinole-8, periplasm) (NTRIR4pp)
   2 H+ [periplasm] + 3 Menaquinol 8 [cytosol] + Nitrite [periplasm] -> 2 H2O [periplasm] + 3 Menaquinone 8 [cytosol] + Ammonium [periplasm]
   Genes: EcDH1_3922 and EcDH1_3921 and EcDH1_3920 and EcDH1_3919

9. Nitrate reductase (Menaquinol-8) (periplasm) (NO3R2bpp), EC 1.7.99.4
   Menaquinol 8 [cytosol] + Nitrate [periplasm] -> H2O [periplasm] + Menaquinone 8 [cytosol] + Nitrite [periplasm]
   Genes: (EcDH1_1456 and EcDH1_1453) and EcDH1_1457

10. Nitric oxide dioxygenase (NODOx), EC 1.14.12.17
   NADH + 2 Nitric oxide + 2 O2 -> H+ + NAD+ + 2 Nitrate  (cytosol)
   Genes: EcDH1_1116

11. Nitric oxide dioxygenase (NODOy), EC 1.14.12.17
   NADPH + 2 Nitric oxide + 2 O2 -> H+ + NADP+ + 2 Nitrate  (cytosol)
   Genes: EcDH1_1116

12. Oxamate transcarbamoylase (OXAMTC), EC 2.1.3.5
   Oxalureate + Phosphate -> Carbamoyl phosphate + Oxamate  (cytosol)

13. Phenethylamine oxidase (PEAMNOpp), EC 1.4.3.4, 1.4.3.22, 1.4.3.21, 1.4.3.6
   H2O + O2 + Phenethylamine -> Hydrogen peroxide + Ammonium + Phenylacetaldehyde  (periplasm)
   Genes: EcDH1_2259

14. Tyramine:oxygen oxidoreductase(deaminating)(flavin-containing) (periplasm) (TYROXDApp), EC 1.4.3.4, 1.4.3.22, 1.4.9.2, 1.4.3.21, 1.4.99.4
   H2O + O2 + Tyramine -> 4-Hydroxyphenylacetaldehyde + Hydrogen peroxide + Ammonium  (periplasm)
   Genes: EcDH1_2259

15. Ureidoglycolate hydrolase (UGLYCH), EC 3.5.3.19, 3.5.1.116
   H2O + 2 H+ + (-)-Ureidoglycolate -> CO2 + Glyoxylate + 2 Ammonium  (cytosol)
   Genes: EcDH1_3107